Organism: Homo sapiens
Source: Wang, location

Members (95):
1. A1BG, AGT, APOF, APP, AVP, BDNF, BMP10, BMP2, BMP4, BMP5, BMP7, CCL11, CCL3, CCL4, CCL5, CER1, CFB, COL17A1, COL1A1, CRYAA, CSF1, CXCL12, DKK1, EDN1, EGF, ELANE, EPO, F2, FASLG, FGF2, FN1, FSHB, GDF15, GDNF, GH1, GNAS, GSS, GZMB, HBEGF, HGF, HSPG2, IFNA2, IFNG, IGF1, IHH, IL13, IL1B, IL2, IL4, INS
2. JAG2, KITLG, LEP, LFNG, LPA, LTA, MBTPS1, MFNG, MMP7, MMRN1, NGF, NPPA, NTF4, PDGFA, PENK, PER1, PEX2, PRB3, PRF1, PRSS1, PSMB6, RELN, S100A12, SERPINF2, SFN, SHH, TGFB1, TGFB2, TGFB3, THBS1, TNF, TNFSF10, TNFSF12, VEGFA, VIP, VTN, WAS, WIF1, WNT1, WNT2, WNT3, WNT4, WNT5A, WNT6, WNT7A

Category: Extracellular space